MNXR197136: RXN-8715.c

Reaction: N-[(E)-4-coumaroyl]tyramine + H(+) + CoA = (E)-4-coumaroyl-CoA + tyramine
Mass and charge balanced.
Compounds:
- N-[(E)-4-coumaroyl]tyramine (MNXM113644; chebi:65665), C17H17NO3, charge 0, SMILES O=C(/C=C/C1=CC=C(O)C=C1)NCCC1=CC=C(O)C=C1
- H(+) (MNXM1; mnx:PROTON), H, charge 1, SMILES [H+]
- CoA (MNXM727276; chebi:57287), C21H32N7O16P3S, charge -4, SMILES CC(C)(COP(=O)([O-])OP(=O)([O-])OC[C@H]1O[C@@H](N2C=NC3=C2N=CN=C3N)[C@H](O)[C@@H]1OP(=O)([O-])[O-])[C@@H](O)C(=O)NCCC(=O)NCCS
- (E)-4-coumaroyl-CoA (MNXM1363816; chebi:85008), C30H38N7O18P3S, charge -4, SMILES CC(C)(COP(=O)([O-])OP(=O)([O-])OC[C@H]1O[C@@H](N2C=NC3=C2N=CN=C3N)[C@H](O)[C@@H]1OP(=O)([O-])[O-])[C@@H](O)C(=O)NCCC(=O)NCCSC(=O)/C=C/C1=CC=C(O)C=C1
- tyramine (MNXM603; chebi:327995), C8H12NO, charge 1, SMILES [NH3+]CCC1=CC=C(O)C=C1
EC numbers: 2.3.1.110 (tyramine N-feruloyltransferase)

The same reaction in each source database:
- MetaCyc RXN-8715: (E)-4-coumaroyl-CoA + tyramine => H+ + (4-coumaroyl)tyramine + coenzyme A
- ModelSEED rxn25100 (RXN-8715.c): 4-Coumaroyl-CoA + Tyramine = CoA + H+ + p-coumaroyltyramine
